A KEGG ortholog group

## Pathways
  Viral genome structure (map03230)
  Viral replication (map03240)
  Virion - Ebolavirus, Lyssavirus and Morbillivirus (map03265)
  Measles (map05162)

## Networks
  Measles virus (MV) (nt06169)
  RLR signaling (nt06519)
  MV N to RIG-I-IRF7/3 signaling pathway (N00686)

## Functional classification
  KEGG Orthology (KO) > Brite Hierarchies > Viral protein families > Viral proteins
  Viral proteins > -ssRNA viruses > Measles virus
  Virus entry [br03220.html] > Viral entry protein - human receptor protein interactions

Name of this ortholog: Morbillivirus nucleoprotein
KEGG ortholog K19380
Symbol: N

## References
  Krumm SA et al. The measles virus nucleocapsid protein tail domain is dispensable for viral polymerase recruitment and activity. J Biol Chem 288:29943-53 (2013) doi:10.1074/jbc.M113.503862
  Sugai A et al. Phosphorylation of measles virus nucleoprotein affects viral growth by changing gene expression and genomic RNA stability. J Virol 87:11684-92 (2013) doi:10.1128/JVI.01201-13
